Organism: Homo sapiens
Source: UniProt keyword, keyword

Members (16):
BANF1, COL1A1, COPB2, ESR1, GORAB, LGR4, LRP5, MMP14, MTX2, NHERF1, NOTCH2, PLS3, SGMS2, SLC34A1, SLC7A7, WNT1

Category: Osteoporosis